Genes of differential proteins in the interaction network
Identification of Urinary Biomarkers for Exercise-Induced Immunosuppression by iTRAQ Proteomics. Guoqin Xu, et al. Biomed Res Int. 2020;2020:3030793. PMC7003279, F5

The genes of differential proteins in the interaction network. For functional enrichment in the network, biological process (GO), in the pathway analysis, there are 10 genes count in gene set pathways of positive regulation of response to stimulus (pathway ID, GO: 0048584). Molecular Function (GO), there are two genes count in gene set pathways of IgG binding (pathway ID, GO: 0019864). The red line shows Gene Fusions, the green line indicates Neighborhood in the Genome, the blue line indicates Cooccurrence across Genomes, the purple line indicates Experimental/Biochemical Data, the yellow line indicates text mining evidence, the light blue line indicates database evidence, and the black line indicates coexpression evidence.

Candidate Homo sapiens genes, from OCR of the figure and alias matching: TF, LRG1, PDGFRL, CHGB, UMOD, ABCB1, SEMG1, SEMG2, APOH, CPXM2, HFE, NPNT, CD55, SCUBE2, KRAS, LDLR, HRAS, RAP1A, TFRC, APOB, APOA2, LPA, RAF1, CR1, APOC3, APOA1, PSAP, ABCA1, CD46, YWHAZ, PGP, NME2, APOE
